phosphoramide mustard
Homo sapiens, Comparative Toxicogenomics Database, MeSH C030090

Effects on cell and tissue processes:
- phosphoramide mustard results in increased positive regulation of cell death, in Hep G2 Cells (PMID 25860621)
